Apof (MGI:MGI:104539)
Organism: Mus musculus
Type: Gene Ontology causal activity model

Annotated activities:
- Apof acts causally upstream of or within cholesterol metabolic process (occurs in liver) [mutant phenotype: PMID 22363685]
- Apof acts causally upstream of or within cholesterol efflux [genetic interaction: PMID 22363685]
- Apof acts causally upstream of or within triglyceride metabolic process [mutant phenotype: PMID 22363685]
- Apof has no recorded molecular function [no data found: GO_REF:0000015]